A tailoring enzyme of natural product biosynthesis.

Organism: Aspergillus thermomutatus (Neosartorya pseudofischeri)
Cofactors: FAD

Reaction 1: monooxygenation
  N=C(N)NCCC[C@@H]1NC(=O)/C(=C/c2ccc(O)cc2)NC1=O => N=C(N)NCCC[C@@H]1NC(=O)C(=Cc2ccc(O)c(O)c2)NC1=O [intermediate]
  reaction SMARTS: [#7:1]=[#6:2](-[#7:4]-[#6:5]-[#6:6]-[#6:7]\[#6@:8]1-[#6:22](=[#8:23])-[#7:21]-[#6:12](=[#6:13]-[#6:14]2:[#6:20]:[#6:19]:[#6:17](-[#8:18]):[#6:16]:[#6:15]:2)-[#6:10](=[#8:11])-[#7:9]-1)-[#7:3]>>[#7:1]=[#6:2](-[#7:4]-[#6:5]-[#6:6]-[#6:7]\[#6@:8]1-[#6:22](=[#8:23])-[#7:21]-[#6:12](=[#6:13]-[#6:14]2:[#6:20]:[#6:19](-[#8]):[#6:17](-[#8:18]):[#6:16]:[#6:15]:2)-[#6:10](=[#8:11])-[#7:9]-1)-[#7:3]
  Rhea 80211
  evidence: Heterologous expression; doi:10.1038/s41589-022-01246-6

References: doi:10.1038/s41589-022-01246-6

The enzyme is AnkC, FAD-dependent monooxygenase (MITE MITE0000142; uniprot A0A397HQ89, genpept RHZ63464.1).